A compound

## Properties
- Formula: C20H33N3O7S
- Exact mass: 459.2039
- Mol weight: 459.56

## Reactions
- (2R,3R,5S,6R)-6-(Methyl)-2-(S-pantetheinyl)-carbapenam-3-carboxylate + 2 S-Adenosyl-L-methionine + Reduced acceptor <=> this compound + S-Adenosyl-L-homocysteine + 5'-Deoxyadenosine + L-Methionine + Acceptor (R13358, EC 2.1.1.394)
- Methylcobalamin + (2R,3R,5S,6R)-6-(Methyl)-2-(S-pantetheinyl)-carbapenam-3-carboxylate + S-Adenosyl-L-methionine <=> Vitamin B12 + this compound + 5'-Deoxyadenosine + L-Methionine (R13415, EC 2.1.1.394)
- this compound <=> C23073 (R13555)

## Pathways
- Carbapenem biosynthesis (map00332)
- Biosynthesis of secondary metabolites (map01110)

The compound described above: (2R,3R,5S,6R)-6-(Ethyl)-2-(S-pantetheinyl)-carbapenam-3-carboxylate
KEGG compound C22948

## Cross-references
- PubChem: 500141079
